A KEGG ortholog group

[Reactions catalysed]
* Tetrahydrobiopterin + L-Phenylalanine + Oxygen <=> Dihydrobiopterin + L-Tyrosine + H2O (R01795)
* L-Phenylalanine + Tetrahydrobiopterin + Oxygen <=> L-Tyrosine + 4a-Hydroxytetrahydrobiopterin (R07211)

[Pathways]
* Phenylalanine metabolism (map00360)
* Phenylalanine, tyrosine and tryptophan biosynthesis (map00400)
* Folate biosynthesis (map00790)
* Metabolic pathways (map01100)
* Biosynthesis of amino acids (map01230)

[Diseases]
* Phenylketonuria (H00167)

[Functional classification]
* Enzymes > 1. Oxidoreductases > 1.14  Acting on paired donors, with incorporation or reduction of molecular oxygen > 1.14.16  With reduced pteridine as one donor, and incorporation of one atom of oxygen into the other donor > 1.14.16.1  phenylalanine 4-monooxygenase

This ortholog is phenylalanine-4-hydroxylase.
KEGG ortholog K00500
Symbol: phhA, PAH
EC: 1.14.16.1

[Genes in model organisms]
* Homo sapiens (human): PAH
* Mus musculus (house mouse): Pah
* Drosophila melanogaster (fruit fly): Hn
* Caenorhabditis elegans (nematode): pah-1
* Rattus norvegicus (rat): Pah
* Danio rerio (zebrafish): pah
* Pseudomonas aeruginosa PAO1: phhA

[Cross-references]
* COG: COG3186
* GO: 0004505

[References]
* Zhao G et al. Pseudomonas aeruginosa possesses homologues of mammalian phenylalanine hydroxylase and 4 alpha-carbinolamine dehydratase/DCoH as part of a three-component gene cluster. Proc Natl Acad Sci U S A 91:1366-70 (1994) PMID:8108417
* Konecki DS et al. Structural characterization of the 5' regions of the human phenylalanine hydroxylase gene. Biochemistry 31:8363-8 (1992) PMID:1326329
